# SFP1 regulon (part 1 of 3)

Organism: Saccharomyces cerevisiae S288c
Source: YEASTRACT+
Targets: 3905 genes: 459 with DNA binding evidence, 3788 with expression evidence, 342 with both
Sign: positive means that the factor raises the gene's expression

Chip-on-chip (direct evidence; Harbison 2004, PMID 15343339). Strain S288c. Genes bound (22):
GRS1, MBA1, PCH2, DUG2, MRPL27, VPS61, HPR1, CTH1, GIR2, MRX10, DOT1, YHR139C-A, YHR140W, KDX1, GPX1, HSC82, MRX7, MER1, TCB2, AGC1, YBL070C, PRS4

Chip-on-chip (direct evidence; Harbison 2004, PMID 15343339). Strain S288c. Condition: YPD medium; mid-log phase. Genes bound (4):
GYP1, YFS1, TAD2, KAR2

ChIP (direct evidence; Marion 2004, PMID 15353587). Strain S288c. Condition: YPD. Genes bound (18):
RPL13A, RPL4B, RPL27B, RPL12A, RPL23B, RPS26A, RPL1B, RPL34B, RPL2B, RPS5, RPL8B, RPS31, RPP0, RPS22B, RPL5, RPS9A, RPL11A, RPS8A

ChIP (direct evidence; Hosiner 2009, PMID 19073887). Strain S288c. Condition: exponential phase cells grown in synthetic medium exposed to rapamycin-(200 ng/ml) for 30 min. Genes bound (1):
RPL2B

ChIP (direct evidence; Hosiner 2009, PMID 19073887). Strain S288c. Genes bound (1):
RPS3

Chip-on-chip (direct evidence; Lee 2002, PMID 12399584). Strain S288c. Condition: YPD medium; mid-log phase. Genes bound (74):
RPB5, MRPS5, RPS16B, RXT3, ENA2, SWI5, CSN9, NVJ3, UME6, MSS4, UGO1, PRP3, RPL12A, RPS8B, SLX8, FAU1, IGD1, MRM2, RPL1B, VPS73, YGK1, SEH1, TOS8, RIE1, CFD1,
MGM101, COY1, YKL177W, YKL118W, CAP1, UTH1, SIR1, FLO10, FRE8, SEC10, PET111, PRM15, ADH2, BXI1, ZWF1, MRX7, LEU4, MET4, SNI445, PHO91, TIM23, SOL1, ESF2, YOL160W, HMS1,
GYP1, LEU9, RPO31, RUP1, RPB2, TPO4, VIK1, RPL36B, MRN1, RTC6, MRX4, ELP3, SEC16, MOT1, PMA2, YFS1, RPL11A, RRG8, FUN26, BAP2, YJL068C, YJL067W, FDH2, HXT12

Chip-on-chip (direct evidence; Harbison 2004, PMID 15343339). Strain S288c. Condition: SC medium; mid-log phase. Genes bound (46):
NTC20, RPS9B, YBR190W, RPL21A, RPL41A, SRF1, RPP1B, RPS16B, RPL13A, RPS13, RPS24A, MRM2, RPL1B, VPS73, RPL28, YGR117C, RPS23A, HIP1, RPS27B, ECM12, RPL16A, RPA34, RPS21B, YJL135W, LCB3,
RPS5, RPL22A, RPL37A, RPL6A, RPS18B, YML6, RPS17A, RPL13B, RPS16A, RIA1, RPL42A, RPL16B, RPS19A, RPL33B, RPL20B, SFG1, RPS6A, RPL11A, PRE2, RPL23A, RPS11B

Chip-on-chip (direct evidence; Marion 2004, PMID 15353587). Strain S288c. Genes bound (74):
RPS6B, RPS9B, RPL21A, RPS14A, RPL35A, RPL41A, RPL35B, RPS16B, RPS29B, RPS11A, RPS13, RPL12B, RPL34A, RPS24A, RPL2A, RPL28, RPL7A, RPL24A, RPL30, RPS25A, RPL26B, RPL11B, RPL24B, RPS20, RPL14B,
RPL27A, RPS27B, RPS4B, RPL40A, RPS24B, RPS14B, RPL17B, RPL43B, RPS4A, RPL17A, RPL14A, RPS21A, RPL15A, RPL22A, RPL10, RPS28B, RPS30A, RPS25B, RPL26A, RPL31B, RPS1A, RPL6B, RPL6A, RPS1B, RPL15B,
RPS16A, RPL36A, RPS10B, RPL20A, RPS19B, RPL18B, RPS7B, RPL9B, RPS19A, RPL18A, RPS7A, RPS28A, RPS30B, RPL20B, RPS12, RPL1A, RPL7B, RPL33A, RPS6A, RPL32, RPL23A, RPL4A, RPS11B, RPL19A

ChIP-exo (direct evidence; Reja 2015, PMID 26385964). Strain S288c. Condition: Strain was grown to OD600 0.8 at 25.C in 500 mL of YPD. Genes bound (78):
RPS6B, RPL41A, RPL35B, RPL13A, RPP1A, RPL4B, RPS13, RPP2B, RPL12B, RPS17B, RPS18A, RPL27B, RPL37B, RPL34A, RPS26B, RPL22B, RPL2A, RPL29, RPL9A, RPS2, RPL28, RPL30, RPS25A, RPL26B, RPL24B,
RPS0A, RPL8A, RPS20, RPL14B, RPS4B, RPS24B, RPS14B, RPL39, RPS5, RPL17A, RPS27A, RPS21A, RPL40B, RPL15A, RPL10, RPS31, RPS30A, RPL38, RPP0, RPS22B, RPS29A, RPL31B, RPS1A, RPL6A, RPS16A,
RPL36A, RPS10B, RPL20A, RPL18B, RPS3, RPL42A, RPS7B, RPL16B, RPL25, RPS19A, RPS15, RPL3, RPS28A, RPS12, RPL1A, RPL7B, RPL33A, RPL5, RPS9A, RPL21B, RPL43A, RPL11A, RPS23B, RPL32, RPL23A,
RPS8A, RPS11B, RPL19A

ChIP-seq (direct evidence; Albert 2019, PMID 30804227). Strain W303. Condition: YP ( glucose as carbon source). Genes bound (311):
LYS2, TEF2, TBS1, AMN1, RPS6B, NTC20, RPS9B, RPL21A, SRO9, GFD2, SAT4, ADP1, PGK1, PMP1, RPS14A, RPL35A, RPL41A, RPL35B, RPL41B, SRF1, RPP1B, PCL2, RPS16B, RPL13A, RXT3,
RPL31A, RPS29B, TSR1, PSA1, RPN4, SNQ2, RPS11A, RPS13, IPT1, AHA1, ADR1, HSP78, GIC2, HXT3, SDH6, ARO10, EFT2, RPL12B, RPS17B, ADA2, RPS18A, YHP1, PPN1, UGO1, RPL27B,
RPL37B, PLM2, SMT3, SNA2, RPL12A, GLY1, UTR2, HYP2, MCM3, MIT1, MNN1, ARB1, PHM8, RPL34A, RPS24A, RPS8B, SLX8, RPL23B, RPS26B, FTR1, RPL22B, MIL1, RPL2A, RPL29, RPS26A,
RPL9A, MRM2, RPL1B, RPS2, RPL28, RPL7A, SDS23, OLE1, RPL24A, RPL30, SCW11, RPS25A, TIM21, RPL26B, YGR035C, BUD9, RPL11B, YGR117C, RPS23A, BTN2, RPL24B, GPC1, CRH1, TDH3, SNG1,
YPP1, YGR210C, ZPR1, RPS0A, RPL8A, RPS20, RPL14B, TDA3, RPL27A, RPS27B, RPL42B, CHS7, SKG6, PEX28, RPS4B, MNL1, MLP2, RPL40A, AXL2, RPL16A, LYS12, RPS24B, VHR1, RPL34B, RPL2B,
SOP4, RPS14B, RPS22A, RPL39, SWE1, ATG27, RPL17B, CIS3, RPS21B, RPL43B, RPS5, RPS4A, FAS1, RPL17A, RPS27A, HAP4, CWP2, ASK1, SFK1, RPL14A, PRY2, UTH1, RPL40B, PCK1, RPL8B,
UBI4, TPO1, ISA1, HSP104, SSA2, RPL15A, FRE8, RPS0B, SPT8, ERG3, RPL22A, BUD20, RPL10, YLR108C, AHP1, CCW12, ZRT2, GID11, RNH203, RPS31, TOS4, RPL37A, CRR1, FRE1, HAP1,
YLR278C, RPS30A, EXG1, RPL38, YLR326W, MID2, RPS25B, RPP0, FKS1, RPL26A, RPS22B, REH1, RPS29A, RPL31B, DIF1, CAR2, RPS1A, RPL6B, HMG1, RPL6A, TEM1, RPS1B, YOX1, RPS18B, YML6,
RPS17A, PLB2, SEC59, SOK2, MOT3, ASC1, NCW1, GAT2, RPL13B, RPS16A, NDE1, HSC82, RPL36A, CLN1, RPS10B, RPL20A, SCW10, GAS1, RPS19B, TOS6, PCL1, WSC2, POP3, PDR16, RPS3,
RPL42A, DCP2, RPS7B, RPL16B, RPL9B, YDJ1, MTQ1, SIS1, NRM1, YGK3, RPL25, RPS19A, RPL18A, ZEO1, MAM3, RPS15, RPP2A, CSI2, YNG1, CYT1, RPS7A, PDR5, RPS30B, SER1, RPL33B,
ENV9, SRL1, YOR292C, RPS10A, RPL20B, SFG1, YOR342C, RPS12, CLN2, ATG41, RPL36B, ETL1, RPL7B, GUP2, SVS1, RPL33A, GIP3, ISU1, RPL5, SSE1, RPS6A, RPS9A, RPL21B, SUR1, SUT2,
PUF2, RPL43A, ROX1, TEF1, RPL11A, PRE2, CTR1, NAT3, RPS23B, SSA1, EFB1, ROX3, RPL32, RPL23A, RPS8A, KTI11, YBL028C, RPL19B, OLA1, RPS11B, TIP1, BAP2, ALG14, YBR071W, SLM4,
ECM33, RPL19A, AAC3, YCR024C-B, LYS20, YDR524C-B, MIN10, YGL188C-A, YLR264C-A, COA2, SPO24

ChIP-seq (direct evidence; Albert 2019, PMID 30804227). Strain W303. Condition: YP ( galactose as carbon source). Genes bound (201):
TEF2, RPS6B, NTC20, RPS9B, RPL21A, SRO9, GFD2, SAT4, PMP1, RPS14A, RPL35A, RPL41A, RPL35B, RPL41B, SRF1, RPP1B, RPS16B, RPL13A, RXT3, RPL31A, RPS29B, TSR1, RPS11A, RPS13, ADR1,
EFT2, RPL12B, RPS17B, ADA2, RPS18A, UGO1, RPL27B, RPL12A, MCM3, RPL34A, RPS24A, RPS8B, SLX8, RPL23B, RPS26B, FTR1, RPL22B, MIL1, RPL2A, RPL29, RPS26A, RPL9A, MRM2, RPL1B, RPS2,
RPL28, RPL7A, RPL24A, RPL30, RPS25A, TIM21, RPL26B, RPL11B, YGR117C, RPS23A, RPL24B, GPC1, CRH1, RPS0A, RPL8A, RPS20, RPL14B, TDA3, RPL27A, RPS27B, RPL42B, CHS7, RPS4B, MNL1, MLP2,
RPL40A, AXL2, RPL16A, LYS12, RPS24B, RPL34B, RPL2B, SOP4, RPS14B, RPS22A, RPL39, ATG27, RPL17B, RPS21B, RPL43B, RPS5, RPS4A, RPL17A, RPS27A, HAP4, RPL14A, PRY2, RPL40B, PCK1, RPL8B,
ISA1, RPL15A, FRE8, RPS0B, RPL22A, GID11, RNH203, RPS31, TOS4, RPL37A, CRR1, FRE1, YLR278C, RPS30A, RPL38, YLR326W, RPS25B, RPP0, RPL26A, RPS22B, REH1, RPS29A, RPL31B, RPS1A, RPL6B,
RPL6A, TEM1, RPS1B, RPS18B, YML6, RPS17A, SEC59, ASC1, NCW1, RPL13B, RPS16A, NDE1, RPL36A, RPS10B, RPL20A, RPS19B, WSC2, POP3, RPS3, RPL42A, DCP2, RPS7B, RPL16B, RPL9B, YGK3,
RPL25, RPS19A, RPL18A, RPS15, RPP2A, YNG1, CYT1, RPS7A, RPS30B, SER1, RPL33B, YOR292C, RPS10A, RPL20B, YOR342C, RPS12, RPL36B, ETL1, RPL7B, GUP2, RPL33A, RPL5, RPS6A, RPS9A, RPL21B,
SUR1, SUT2, PUF2, RPL43A, TEF1, RPL11A, PRE2, NAT3, RPS23B, ROX3, RPL32, RPL23A, RPS8A, KTI11, YBL028C, RPL19B, OLA1, RPS11B, RPL19A, AAC3, YCR024C-B, MIN10, YGL188C-A, YLR264C-A, COA2,
SPO24

ChIP-seq (direct evidence; Albert 2019, PMID 30804227). Strain W303. Condition: YP ( raffinose as carbon source). Genes bound (201):
TEF2, RPS6B, NTC20, RPS9B, RPL21A, SRO9, GFD2, SAT4, PMP1, RPS14A, RPL35A, RPL41A, RPL35B, RPL41B, SRF1, RPP1B, RPS16B, RPL13A, RXT3, RPL31A, RPS29B, TSR1, RPS11A, RPS13, ADR1,
EFT2, RPL12B, RPS17B, ADA2, RPS18A, UGO1, RPL27B, RPL12A, MCM3, RPL34A, RPS24A, RPS8B, SLX8, RPL23B, RPS26B, FTR1, RPL22B, MIL1, RPL2A, RPL29, RPS26A, RPL9A, MRM2, RPL1B, RPS2,
RPL28, RPL7A, RPL24A, RPL30, RPS25A, TIM21, RPL26B, RPL11B, YGR117C, RPS23A, RPL24B, GPC1, CRH1, RPS0A, RPL8A, RPS20, RPL14B, TDA3, RPL27A, RPS27B, RPL42B, CHS7, RPS4B, MNL1, MLP2,
RPL40A, AXL2, RPL16A, LYS12, RPS24B, RPL34B, RPL2B, SOP4, RPS14B, RPS22A, RPL39, ATG27, RPL17B, RPS21B, RPL43B, RPS5, RPS4A, RPL17A, RPS27A, HAP4, RPL14A, PRY2, RPL40B, PCK1, RPL8B,
ISA1, RPL15A, FRE8, RPS0B, RPL22A, GID11, RNH203, RPS31, TOS4, RPL37A, CRR1, FRE1, YLR278C, RPS30A, RPL38, YLR326W, RPS25B, RPP0, RPL26A, RPS22B, REH1, RPS29A, RPL31B, RPS1A, RPL6B,
RPL6A, TEM1, RPS1B, RPS18B, YML6, RPS17A, SEC59, ASC1, NCW1, RPL13B, RPS16A, NDE1, RPL36A, RPS10B, RPL20A, RPS19B, WSC2, POP3, RPS3, RPL42A, DCP2, RPS7B, RPL16B, RPL9B, YGK3,
RPL25, RPS19A, RPL18A, RPS15, RPP2A, YNG1, CYT1, RPS7A, RPS30B, SER1, RPL33B, YOR292C, RPS10A, RPL20B, YOR342C, RPS12, RPL36B, ETL1, RPL7B, GUP2, RPL33A, RPL5, RPS6A, RPS9A, RPL21B,
SUR1, SUT2, PUF2, RPL43A, TEF1, RPL11A, PRE2, NAT3, RPS23B, ROX3, RPL32, RPL23A, RPS8A, KTI11, YBL028C, RPL19B, OLA1, RPS11B, RPL19A, AAC3, YCR024C-B, MIN10, YGL188C-A, YLR264C-A, COA2,
SPO24

ChIP-exo (direct evidence; Rossi 2021, PMID 33692541). Strain BY4741. Condition: YPD medium, 25.C. Genes bound (215):
TEF2, ICS2, AMN1, RPS6B, SMP1, NTC20, RPS9B, SRO9, GFD2, RPS14A, BUD31, RPL35A, SRF1, RPP1B, RPL13A, RXT3, PSA1, GAL3, SNQ2, RPS11A, AIM7, RPS13, RAD55, SED1, GIC2,
RPL12B, RPS17B, ADA2, RPS18A, UGO1, RPL27B, API2, SNA2, RPL12A, MAK10, GLY1, IES6, ANP1, UTR5, HYP2, GCN4, YEL008W, MIT1, ARB1, PHM8, RPL34A, RPS24A, SPR6, SLX8, RPL23B,
RPS26B, RPL22B, MIL1, RPL2A, RPL29, RPS26A, RPL9A, RRT6, RPL1B, MON1, RPS2, VPS73, RPL28, RPL7A, HSF1, RPL24A, RPL30, PMA1, BRP1, RPS25A, RPL26B, CAX4, YGR117C, RPS23A, RPL24B,
GPC1, YGR210C, ZPR1, RPL8A, WSC4, DUR3, RPS20, TDA3, RPL27A, RPL42B, CHS7, RPS4B, MNL1, MLP2, RPL40A, RPL16A, CSM2, SIM1, LYS12, RSM25, RPS24B, RGI2, VHR1, RPL34B, RPL2B,
SOP4, RPS14B, RPS22A, RPL39, ATG27, RPL17B, RPS21B, RPS5, RPS4A, MNN4, RPL17A, YKL097C, CWP2, RPL14A, YKR041W, UTH1, RPL8B, TPO1, ISA1, SSA2, YLR046C, FRE8, RPS0B, RPL22A, RPL10,
CCW12, ZRT2, RPS31, TOS4, RSO55, RPL38, RPS25B, FKS1, ILV5, RPS22B, BER1, RPS1A, RPL6B, PHO84, RPL6A, TEM1, RPS1B, RPS18B, YML6, RPS17A, RPL13B, RPS16A, CLN1, RPS10B, RPL20A,
RPS19B, RPL18B, PCL1, RPS3, RPL42A, RPS7B, RPL9B, SIS1, LST8, RPL25, RPS19A, RPL18A, RPS15, RPP2A, RPL3, RPS7A, ATG40, PDR5, FYV12, SER1, RPL33B, ENV9, SRL1, YOR292C, RPS10A,
RPL20B, YOR342C, GDS1, RPS12, CLN2, RPL36B, RPL33A, RPS9A, RPL21B, PUF2, RPL43A, TEF1, RPL11A, PRE2, NAT3, RPS23B, CYC3, SSA1, EFB1, ROX3, RPL32, RPL23A, KTI11, YBL028C, RPL19B,
RPS11B, RPL19A, AAC3, LYS20, YDR524C-B, MIN10, YGL188C-A, YGR035W-A, YIR018C-A, YLR406C-A, YMR242W-A, YNL067W-B, SPO24, YBL071C-B, YLR412C-A

Microarray analysis - wt vs TF overexpression (indirect evidence; Jorgensen 2002, PMID 12089449). Condition: GAL1-SFP1 expression induced in cells growing in YP medium with 2% galactose for 40 or 60 min. Genes positively regulated (2):
ENP1, UTP20

Microarray analysis - wt vs TF overexpression (indirect evidence; Jorgensen 2002, PMID 12089449). Condition: GAL1-SFP1 expression induced in cells growing in YP medium with 2% galactose for 90 min. Genes negatively regulated (5):
ENP1, KRR1, SSF2, ROK1, UTP20

Microarray analysis - wt vs TF overexpression (indirect evidence; Jorgensen 2002, PMID 12089449). Condition: GAL1-SFP1 expression induced in cells growing in YP medium with 2% galactose for 20, 40 or 60 min. Genes positively regulated (2):
KRR1, ROK1

Microarray analysis - wt vs TF overexpression (indirect evidence; Jorgensen 2002, PMID 12089449). Condition: GAL1-SFP1 expression induced in cells growing in YP medium with 2% galactose for 20 or 40 min. Genes positively regulated (1):
SSF2

RT-PCR - wt vs TF mutant (indirect evidence; Marion 2004, PMID 15353587). Strain S288c. Condition: H2O2 treatment. Genes negatively regulated (5):
RPL31A, RPL42B, RPS0B, RPL37A, RPS17A

Northern blot - wt vs TF overexpression (indirect evidence; Jorgensen 2004, PMID 15466158). Strain S288C. Condition: Cells were grown to log phase in XY 2% raffinose.  Galactose was then added to 2% and the sample was harvested 30 minutes later. Genes negatively regulated (4):
NOP1, RPL11B, NSR1, SFP1

Northern blot - wt vs TF overexpression (indirect evidence; Jorgensen 2004, PMID 15466158). Strain S288C. Condition: Cells were grown to log phase in XY 2% raffinose.  Galactose was then added to 2% and the sample was harvested 45 minutes later. Genes negatively regulated (4):
NOP1, RPL11B, NSR1, SFP1

Northern blot - wt vs TF overexpression (indirect evidence; Jorgensen 2004, PMID 15466158). Strain S288C. Condition: Cells were grown to log phase in XY 2% raffinose.  Galactose was then added to 2% and the sample was harvested 60 minutes later. Genes negatively regulated (4):
NOP1, RPL11B, NSR1, SFP1

Northern blot - wt vs TF overexpression (indirect evidence; Jorgensen 2004, PMID 15466158). Strain S288C. Condition: Cells were grown to log phase in XY 2% raffinose.  Galactose was then added to 2% and the sample was harvested 15 minutes later. Genes negatively regulated (1):
GAL7

Northern blot - wt vs TF overexpression (indirect evidence; Jorgensen 2004, PMID 15466158). Strain S288C. Condition: Cells were grown to log phase in XY 2% raffinose.  Galactose was then added to 2% and the sample was harvested 30 minutes later. Genes positively regulated (1):
GAL7

Northern blot - wt vs TF overexpression (indirect evidence; Jorgensen 2004, PMID 15466158). Strain S288C. Condition: Cells were grown to log phase in XY 2% raffinose.  Galactose was then added to 2% and the sample was harvested 45 minutes later. Genes positively regulated (1):
GAL7

Northern blot - wt vs TF overexpression (indirect evidence; Jorgensen 2004, PMID 15466158). Strain S288C. Condition: Cells were grown to log phase in XY 2% raffinose.  Galactose was then added to 2% and the sample was harvested 60 minutes later. Genes positively regulated (1):
GAL7

Microarray analysis - wt vs TF mutant (indirect evidence; Gertz 2005, PMID 16077013). Strain S288c. Condition: Mid-exponential phase cells cultivated in YPD growth medium. Genes negatively regulated (8):
YBR224W, RAD59, SMC1, YHR033W, RED1, UBP8, PUL3, PMA2

GFP - wt vs TF mutant (indirect evidence; Coleman 2008, PMID 18078295). Strain S288c. Condition: 25% Ficoll. Genes negatively regulated (2):
SSA4, RPL34B

Microarray analysis - wt vs TF mutant (indirect evidence; Cipollina 2008, PMID 18174152). Strain CEN.PK 113-7D. Condition: wt vs TF mutant verduyn media during ethanol (aerobic)-limited growth. Genes positively regulated (11):
YBR116C, TKL2, DUR12, RPA14, CRF1, SOD2, YLR280C, RPL18B, NOG2, VHS3, AQY1

Microarray analysis - wt vs TF mutant (indirect evidence; Cipollina 2008, PMID 18174152). Strain CEN.PK 113-7D. Condition: wt vs TF mutant verduyn media during glucose (anaerobic)-limited growth. Genes negatively regulated (12):
YBR116C, TKL2, CDC13, SNA4, SLX8, YPS5, PAL2, XBP1, SGA1, PAU23, NCW2, YBL083C

Microarray analysis - wt vs TF mutant (indirect evidence; Cipollina 2008, PMID 18174152). Strain CEN.PK 113-7D. Condition: wt vs TF mutant verduyn media during ethanol (aerobic)-limited growth. Genes negatively regulated (3):
QDR2, KAR5, PDR12

Northern blot - wt vs TF mutant (indirect evidence; Joo 2009, PMID 19853675). Strain S288c. Condition: YPD medium; mid-log phase. Genes positively regulated (1):
RPS3

Microarray analysis - wt vs TF mutant (indirect evidence; Reimand 2010, PMID 20385592). Strain S288c. Condition: YPD medium; mid-log phase. Genes negatively regulated (3):
YML057C-A, YML047W-A, YML034C-A

Microarray analysis - wt vs TF mutant (indirect evidence; Reimand 2010, PMID 20385592). Strain S288c. Condition: YPD medium; mid-log phase. Genes positively regulated (1):
YAL034C-B

RT-PCR - wt vs TF mutant (indirect evidence; Radchenko 2011, PMID 22156729). Strain S288c. Condition: YPGal medium; mid-log phase. Genes positively regulated (1):
SUP35

Western blot - wt vs TF mutant (indirect evidence; Rousseau 2016, PMID 27462806). Strain S288c. Condition: 10 ml of exponentially growing cells adjusted to an OD600 of 0.2 in YPD medium were treated with 5 microg/ml tunicamycin for 4 hours at 30.C. Genes positively regulated (1):
TMA17

Western blot - wt vs TF mutant (indirect evidence; Rousseau 2016, PMID 27462806). Strain S288c. Condition: 10 ml of exponentially growing cells adjusted to an OD600 of 0.2 in YPD medium were treated with 5 microg/ml tunicamycin for 4 hours at 30.C. Cells expressing P-T737-Sch9. Genes negatively regulated (1):
SCH9

lacZ - wt vs TF mutant (indirect evidence; Jiang 2019, PMID 30740854). Strain BY4741/4742. Condition: wt vs DELTAsfp1 cells expressing the PHO5-LacZ reporter were harvested and resuspended in LacZ buffer. Genes positively regulated (1):
PHO5

lacZ - wt vs TF mutant (indirect evidence; Jiang 2019, PMID 30740854). Strain BY4741/4742. Condition: wt vs DELTAsfp1 cells expressing the NGG1-LacZ reporter were grown overnight with induction of GAL1-inducible 72Q-CFP (Httex1 is placed under the control of the GAL1 promoter and induced by growth in galactose as sole carbon source, expressing HD-associated polyQ lengths 72Q result in a polyQ length-dependent growth defect)  harvested and resuspended in LacZ buffer. Genes negatively regulated (1):
NGG1

Western blot - wt vs TF mutant (indirect evidence; Jiang 2019, PMID 30740854). Strain BY4741/4742. Condition: Cell lysates of from wt and sfp1DELTA cells expressing a chromosomally integrated Tra1 5x-Flag. Blot was probed with anti-Flag. Anti-Pgk1 was used as loading control. Genes positively regulated (1):
TRA1

lacZ - wt vs TF mutant (indirect evidence; Jiang 2019, PMID 30740854). Strain BY4741/4742. Condition: wt vs DELTAsfp1 cells expressing the SPT7-LacZ reporter were grown overnight with induction of GAL1-inducible 72Q-CFP (Httex1 is placed under the control of the GAL1 promoter and induced by growth in galactose as sole carbon source, expressing HD-associated polyQ lengths 72Q result in a polyQ length-dependent growth defect)  harvested and resuspended in LacZ buffer. Genes negatively regulated (1):
SPT7

Beta-gal - wt vs TF mutant (indirect evidence; PMID 40816512). Strain BY4743. Condition: YPD medium. Genes positively regulated (1):
CMK2

Beta-gal - wt vs TF mutant (indirect evidence; PMID 40816512). Strain BY4743. Condition: YPD medium + 0.2M CaCl2 (calcium stress). Genes positively regulated (1):
CMK2

Northern blot - wt vs TF overexpression (indirect evidence; Xu 1998, PMID 9832520). Strain S288c. Condition: media with 2% galactose. Genes positively regulated (1):
PDS1

Microarray analysis - wt vs TF overexpression (indirect evidence; Jorgensen 2002, PMID 12089449). Condition: GAL1-SFP1 expression induced in cells growing in YP medium with 2% galactose. Genes positively regulated (98):
TEF2, MAK5, SUP45, RPB5, HXT15, LHP1, GAL3, SES1, KRS1, MAK21, RLI1, ARX1, SUP35, YDR341C, EFT2, HPT1, PUF6, HXT13, POL5, HYP2, SNU13, NOP16, NUG1, FCY2, FCY21,
NSA2, PRP43, CGR1, NOP7, ENP2, NSR1, TIF4631, SDA1, MES1, PRS3, CIC1, RRP3, GAR1, HXT4, FUR1, IMD2, RPA34, UTP10, TEF4, TMA19, MAK11, TIF1, DRS1, RLP24, GAL2,
CBF5, NOP56, UTP13, YEF3, IMD3, IMD4, GAL80, APT1, ASC1, TIF34, GUA1, HAS1, NIP1, RPA49, AAH1, KRE33, GCD10, NOP2, RLP7, GCY1, EFT1, GLN4, NOC2, RET1, RPB8,
NOP58, RPA43, RPA190, PRT1, NIP7, NAN1, NOG1, NOP4, RRP12, RPA135, TIF6, RPC40, TIF3, RPO26, EFB1, YAR075W, ILS1, NCL1, GAL7, GAL10, GAL1, OLA1, HMT1

Microarray analysis - wt vs TF mutant (indirect evidence; Jorgensen 2002, PMID 12089449). Condition: Cells grown to log phase in YPD medium. Genes negatively regulated (38):
SUP45, RPB5, LHP1, SES1, KRS1, RLI1, ARX1, YDR341C, EFT2, HPT1, HYP2, SNU13, NSA2, TIF4631, MES1, GAR1, FUR1, IMD2, RPA34, TEF4, TMA19, DRS1, RLP24, CBF5, YEF3,
IMD4, ASC1, TIF34, EFT1, GLN4, RPB8, NOP58, RPA190, NOG1, TIF3, RPO26, EFB1, OLA1

Microarray analysis - wt vs TF mutant (indirect evidence; Marion 2004, PMID 15353587). Strain S288c. Condition: YPD medium + 100nM rapamycin 60'. Genes positively regulated (181):
PHO3, PHO5, ADH5, MET8, PCS60, HIS7, ARO4, RIB5, PCA1, YCL041C, HIS4, ILV6, FEN2, YCR049C, SSK22, PAT1, EMA35, SSB1, GCS1, PRR2, GGC1, BPL1, MCH1, ARO3, KRS1,
BAP3, ARP10, SWF1, LYS4, EXG2, ASP1, TRP4, RIB3, FIT1, PCM1, GLY1, HOM3, HIS1, ARG56, ALD5, ILV1, TRP2, AVT6, YER152C, TMT1, HAC1, MET10, RET2, ZRT1, GUS1,
ADE57, ARO8, TPN1, STR3, ARO2, ARO5, YGL114W, TRP5, YGR054W, ADE6, VHT1, PDC6, ASN2, YIP1, CRH1, ARN2, ARG4, DED81, YHR020W, THR1, YHI9, YHK8, PCL5, SPL2, PTH1,
BAT1, PHO12, YIL165C, NIT1, YIL141W, QDR2, HIS5, DFG10, YKE4, LYS1, YIR042C, VTC4, ILV3, CPA2, STR2, MNS1, DAN1, YJR154W, SRY1, TRP3, PIR3, KDX1, GFA1, YKL102C, PUT3,
PAP1, RNP1, DPS1, YEH1, AFB1, PDC5, YLR162W, UPS1, PEX30, YLR338W, GAS2, ILV5, SFP1, IMD3, FPR4, PHO84, YML122C, ATR1, PLB2, ARG80, ARG7, YMR085W, SNO1, SNZ1, YPK2,
ILV2, MME1, ADE4, YMR321C, ADE12, SRV2, PHO91, YNR042W, BIO4, BIO3, YNR066C, YNR068C, BSC5, ENB1, ARG8, HRP1, SMF1, SDD3, YOL075C, MET22, ARG1, RPL3, LEU9, LAS17, HIS3,
RET1, MKK1, YOR302W, MCH5, TEA1, FIT2, FIT3, SAM4, YPL264C, ATG41, TRE1, SVS1, SSU1, YPL088W, CAM1, MRX11, MET12, VTC3, CTF19, SMK1, YMC1, YPR059C, YPR078C, OPT2, PHO11,
IMD1, ILS1, YBL070C, ARG3, LYS20, LYS21

Microarray analysis - wt vs TF mutant (indirect evidence; Marion 2004, PMID 15353587). Strain S288c. Condition: YPD medium + 100nM rapamycin 30'. Genes negatively regulated (135):
MMS4, FES1, VID24, CMD1, YSA1, YBR116C, APE3, CHA1, YCP4, COX9, RPN4, TRP1, YDR008C, MIX14, PST2, RSM10, TGL2, UBC5, OCA6, PPH3, CCW22, CTH1, SDH4, HTA1, YDR262W,
GLO2, CPR5, HXT7, YDR396W, KRE2, SPG3, SDH7, HXT13, AFG1, HYP2, GCN4, EDC2, PRS2, STE2, KGD4, COS12, GPG1, GEP7, MIG1, AGA2, COG7, YGR026W, CLD1, ECL1, BNS1,
LSC2, YHL012W, OSH7, GEP4, YHR125W, DSE2, SSP1, AYR1, COX5B, YIL102C, CAB2, DAL3, HYR1, RFA3, ASG7, FMP33, YJL118W, NCA3, MDV1, RNR2, MIR1, TMH11, JHD2, RCI50, KTI12,
YET1, BYE1, DID4, BET3, YKR075C, COF1, EMP46, NYV1, REX3, CCW12, YLR112W, TML25, YLR257W, ARC18, YLR402W, AIM32, VPS71, GLO1, AIM34, HXT2, TVP18, ORA1, YHM2, URA10, GSR1,
KRE1, HCH1, MPF1, TPM1, SIW14, ZPS1, ATG34, AIM39, OPI10, HTZ1, STI1, YOR062C, CRC1, PFY1, PEX27, DGA1, YOR283W, MUM3, TFB6, SCP1, YAR1, NSL1, YPL185W, GLN1, TMH18,
YTH1, RHO1, GCV3, MRX3, SCO2, RFS1, PRY1, ICS3, KAR2, YLL017W

Microarray analysis - wt vs TF mutant (indirect evidence; Marion 2004, PMID 15353587). Strain S288c. Condition: YPD medium + 100nM rapamycin 60'. Genes negatively regulated (289):
YBR137W, ARA1, ICS2, OM14, GPX2, HAB1, GRX1, LEU2, CIT2, HSP30, TRX3, HMRA1, RTN2, MGT1, INH1, ARF2, YDL124W, NDE2, MRX9, DIA3, ATP16, NRG1, TPI1, AIM7, FMP16,

Systematic name: YLR403W
Product: zinc-coordinating transcription factor SFP1
